Regulon: Cobalamin regulon
Organism: Pseudomonas mendocina ymp
Source: RegPrecise 3
Regulator type: RNA regulatory element
Size: 25 genes in 6 operons
Method: comparative genomics reconstruction; positions are relative to the first gene's start codon
Biological process: Cobalamin biosynthesis
Effector: Adenosylcobalamin
Regulator family: RF00174
Regulog: Cobalamin - Pseudomonadaceae

Regulated operons:
- btuB1. Element: CATTCATGTTCCGCC... at -290 (score 82.6). Genes: btuB1 (Pmen_3845): Outer membrane vitamin B12 receptor BtuB.
- btuR-cbiA-bluB-cbiB-cobD-cbiP-cobU-cobT-cobC-cobS. Element: CTGCGCGCCTTGCTT... at -394 (score 97.3). Genes: btuR (Pmen_1750): Cob(I)alamin adenosyltransferase (EC 2.5.1.17); cbiA (Pmen_1751): Cobyrinic acid A,C-diamide synthase; bluB (Pmen_1752): Cobalamin biosynthesis protein BluB @ 5,6-dimethylbenzimidazole synthase, flavin destructase family; cbiB (Pmen_1753): Adenosylcobinamide-phosphate synthase; cobD (Pmen_1754): L-threonine 3-O-phosphate decarboxylase (EC 4.1.1.81); cbiP (Pmen_1755): Cobyric acid synthase; cobU (Pmen_1756): Adenosylcobinamide-phosphate guanylyltransferase (EC 2.7.7.62); cobT (Pmen_1757): Nicotinate-nucleotide--dimethylbenzimidazole phosphoribosyltransferase (EC 2.4.2.21); cobC (Pmen_1758): Alpha-ribazole-5'-phosphate phosphatase (EC 3.1.3.73); cobS (Pmen_1759): Cobalamin synthase.
- cobG-cbiC-cbiL-cbiGH. Element: GCCTTCGCGGGAGTG... at -184 (score 99.8). Genes: cobG (Pmen_4571): Cobalamin biosynthesis protein CobG; cbiC (Pmen_4572): Cobalt-precorrin-8x methylmutase (EC 5.4.1.2); cbiL (Pmen_4573): Cobalt-precorrin-2 C20-methyltransferase (EC 2.1.1.130); cbiGH (Pmen_4574): Cobalamin biosynthesis protein CbiG / Cobalt-precorrin-3b C17-methyltransferase.
- Pmen_4587-cobN-chII-chlD-cbiL. Element: GTAGCCTTCTCGCTT... at -291 (score 113.1). Genes: Pmen_4587: CobW GTPase involved in cobalt insertion for B12 biosynthesis; cobN (Pmen_4586): CobN component of cobalt chelatase involved in B12 biosynthesis; chII (Pmen_4585): ChlI component of cobalt chelatase involved in B12 biosynthesis; chlD (Pmen_4584): ChlD component of cobalt chelatase involved in B12 biosynthesis; cbiL (Pmen_4583): Precorrin-6A synthase (EC 2.1.1.152).
- btuB-btuD-btuF-btuC. Element: TCATATCCGCCCCGC... at -394 (score 118.9). Genes: btuB (Pmen_4567): Outer membrane vitamin B12 receptor BtuB; btuD (Pmen_4566): Vitamin B12 ABC transporter, ATPase component BtuD; btuF (Pmen_4565): Vitamin B12 ABC transporter, B12-binding component BtuF; btuC (Pmen_4564): Vitamin B12 ABC transporter, permease component BtuC.
- cbtC. Element: GAGTAAGGTTGCCGC... at -258 (score 125.1). Genes: cbtC (Pmen_3752): Predicted cobalt transporter CbtC.
